RAB15 (RAB15, member RAS onocogene family)
Signalling relations curated in SPIKE. Organism: Homo sapiens.

Member of: Rab GTPases (family)